# V-type proton ATPase subunit G 1 (gene ATP6V1G1, UniProt O75348, HMDBP01187, locus 9q32); also called V-ATPase 13 kDa subunit 1, V-ATPase subunit G 1, Vacuolar proton pump subunit G 1, Vacuolar proton pump subunit M16

Organism: Homo sapiens
Type: enzyme
Location: Cytoplasmic
General function: Involved in hydrolase activity, acting on acid anhydrides, catalyzing transmembrane movement of substances
Specific function: Catalytic subunit of the peripheral V1 complex of vacuolar ATPase (V-ATPase). V-ATPase is responsible for acidifying a variety of intracellular compartments in eukaryotic cells
Domains: V-ATPase_G (PF03179)

## Associated metabolites
Adenosine triphosphate; ADP; Phosphate; Water; Prolyl

## Gene Ontology
Component: proton-transporting two-sector atpase complex; vacuolar proton-transporting v-type atpase complex; proton-transporting v-type atpase complex; protein complex; macromolecular complex
Function: hydrolase activity, acting on acid anhydrides, catalyzing transmembrane movement of substances; catalytic activity; hydrolase activity; hydrolase activity, acting on acid anhydrides
Process: proton transport; hydrogen transport; transport; establishment of localization

## References
PMID 15489334, PMID 19413330, PMID 9653160, PMID 12384298